Reaction: (2E,6Z,9Z)-dodecatrienoyl-CoA = 3,6,9-Dodecatrienoyl Coenzyme A
Mass and charge balanced.
Compounds:
- (2E,6Z,9Z)-dodecatrienoyl-CoA (MNXM744411; chebi:233847), C33H48N7O17P3S, charge -4, SMILES CC/C=C\C/C=C\CC/C=C/C(=O)SCCNC(=O)CCNC(=O)[C@H](O)C(C)(C)COP(=O)([O-])OP(=O)([O-])OC[C@H]1O[C@@H](N2C=NC3=C2N=CN=C3N)[C@H](O)[C@@H]1OP(=O)([O-])[O-]
- 3,6,9-Dodecatrienoyl Coenzyme A (MNXM744424; biggM:3dodtricoa), C33H48N7O17P3S, charge -4, SMILES CC/C=C\C/C=C\C/C=C\CC(=O)SCCNC(=O)CCNC(=O)[C@H](O)C(C)(C)COP(=O)([O-])OP(=O)([O-])OC[C@H]1O[C@@H](N2C=NC3=C2N=CN=C3N)[C@H](O)[C@@H]1OP(=O)([O-])[O-]

The same reaction in each source database:
- BiGG: 2,6,9-Dodecatrienoyl Coenzyme A = 3,6,9-Dodecatrienoyl Coenzyme A

Names: Isomerization (C12:3), Mitochondrial; Isomerization (C12:3), Peroxisomal

Source identifiers: BiGG FAOXC123m, BiGG FAOXC123x
MetaNetX MNXR157330
